MNXR123497: cis,cis-delta5,23-3-oxo-C42:2-[acyl-carrier protein] reductase

Reaction: a cis,cis-delta5,23-3-hydroxyC42:2-[acp] + NADP(+) = a cis,cis-delta5,23-3-oxo-C42:2-[acp] + H(+) + NADPH
Mass and charge balanced.
EC numbers: 1.1.1.100 (3-oxoacyl-[acyl-carrier-protein] reductase); 1.1.1.M9

The same reaction in each source database:
- MetaCyc RXN1G-182 (cis,cis-delta5,23-3-oxo-C42:2-[acyl-carrier protein] reductase): a cis,cis-delta5,23-3-hydroxyC42:2-[acp] + NADP+ <= a cis,cis-delta5,23-3-oxo-C42:2-[acp] + NADPH + H+
- ModelSEED rxn26580 (cis,cis-delta5,23-3-oxo-C42:2-[acyl-carrier protein] reductase; RXN1G-182.c): NADPH + H+ + a cis,cis-delta5,23-3-oxo-C42:2-[acp] = NADP + a cis,cis-delta5,23-3-hydroxyC42:2-[acp]
- ModelSEED rxn38572 (cis,cis-delta5,23-3-oxo-C42:2-[acyl-carrier protein] reductase; RXN1G-182.d): NADPH + H+ + a cis,cis-delta5,23-3-oxo-C42:2-[acp] = NADP + a cis,cis-delta5,23-3-hydroxyC42:2-[acp]
- ModelSEED rxn38573 (cis,cis-delta5,23-3-oxo-C42:2-[acyl-carrier protein] reductase; RXN1G-182.m): NADPH + H+ + a cis,cis-delta5,23-3-oxo-C42:2-[acp] = NADP + a cis,cis-delta5,23-3-hydroxyC42:2-[acp]
- ModelSEED rxn38574 (cis,cis-delta5,23-3-oxo-C42:2-[acyl-carrier protein] reductase; RXN1G-182.n): NADPH + H+ + a cis,cis-delta5,23-3-oxo-C42:2-[acp] = NADP + a cis,cis-delta5,23-3-hydroxyC42:2-[acp]
